Mcu (MGI:MGI:3026965)
GO-CAM causal activity model. Organism: Mus musculus.

Other statements:
- Mcu (located in mitochondrion) [PMID 18614015]